# mmu-miR-1934-5p

Organism: Mus musculus
Source: miRTarBase
Content: experimentally tested microRNA to target interactions; genes are those of the organism named

Weak evidence from HITS-CLIP, PMID 21258322 (7):
- Kif24 (kinesin family member 24)
- Thap2 (THAP domain containing, apoptosis associated protein 2)
- Slc15a1 (solute carrier family 15 (oligopeptide transporter), member 1)
- Dars2 (aspartyl-tRNA synthetase 2 (mitochondrial))
- Lix1 (limb and CNS expressed 1)
- Ooep (oocyte expressed protein)
- Eid2b (EP300 interacting inhibitor of differentiation 2B)

Weak evidence from HITS-CLIP, PMID 23142080 (1):
- Baz2a (bromodomain adjacent to zinc finger domain, 2A)

Weak evidence from HITS-CLIP, PMID 25083871 (3):
Il6st, Col4a5, Sirpa
